Reaction: 2 a phenolic donor + H2O2 = 2 a phenolic radical donor + 2 H2O
Not balanced or not checked.

The same reaction in each source database:
- MetaCyc: 2 a phenolic donor + hydrogen peroxide => 2 a phenoxyl radical of a phenolic donor + 2 H2O
- Rhea: 2 a phenolic donor + H2O2 = 2 a phenolic radical donor + 2 H2O
- ModelSEED: H2O2 + 2 Phenolic-Donors = 2 H2O + 2 Phenoxyl-rad-of-phenolic-donors

Names: peroxidase
EC numbers: 1.11.1.7 (peroxidase)
Source identifiers: MetaCyc PEROXID-RXN, Rhea 56136, ModelSEED rxn45658
MetaNetX MNXR116116
